# SACE_6121 - Frankineae/Propionibacterineae/Pseudonocardiaceae

Organism: Frankineae/Propionibacterineae/Pseudonocardiaceae
Source: RegPrecise 3
Regulator type: Transcription factor
Genomes: Frankia sp. EAN1pec (2 genes); Saccharopolyspora erythraea NRRL 2338 (2 genes); Saccharomonospora viridis DSM 43017 (2 genes)
Most common sites: TGGTGCTAATAATACTAGCACTA, TGGTGCTAATGTCGATAGCACCA, TTGTTCTAGTAGAATTAGAACAA

Regulated gene orthologs, most conserved first:
- SACE_6121 (Transcriptional regulator, GntR family): 3 of 3 genomes (Franean1_4641, SACE_6121, Svir_03590)
- SCO3813 (putative membrane protein): 3 of 3 genomes (Franean1_4640, SACE_6120, Svir_03580)

Biological process: Multidrug efflux
Regulator family: GntR/Others
